Reaction: H2O + Z-Phe-Leu-Ala-OH <-> Leu-Ala-OH + Benzyloxycarbonyl-Phe (SABIO-RK)
MetaNetX Reaction: MNXR132237

Bacillus subtilis: bacillolysin (EC 3.4.24.28), nprE (P68736). Source: Grafting of a calcium-binding loop of thermolysin to Bacillus subtilis neutral protease (PMID 1899021).
  - H2O + Z-Phe-Leu-Ala-OH => Leu-Ala-OH + Benzyloxycarbonyl-Phe; cofactor Zn2+, Ca2+; rate law Michaelis-Menten; recombinant; pH 7, 37 °C; kcat/Km(Z-Phe-Leu-Ala-OH) 1.395e+06 M^-1 s^-1, concentration(Ca2+) 0.0025 M, kcat 1986 ± 38 s^-1, Km(Z-Phe-Leu-Ala-OH) 0.00142 ± 6e-05 M, concentration(unknown compound) 0.01 to 0.03 mg/ml
  - H2O + Z-Phe-Leu-Ala-OH => Leu-Ala-OH + Benzyloxycarbonyl-Phe; cofactor Zn2+, Ca2+
Bacillus thermoproteolyticus: thermolysin (EC 3.4.24.27), npr (P00800). Source: Grafting of a calcium-binding loop of thermolysin to Bacillus subtilis neutral protease (PMID 1899021).
  - H2O + Z-Phe-Leu-Ala-OH => Benzyloxycarbonyl-Phe + Leu-Ala-OH; cofactor Zn2+, Ca2+; rate law Michaelis-Menten; recombinant; pH 7, 37 °C; concentration(Ca2+) 0.0025 M, kcat 1462 ± 55 s^-1, Km(Z-Phe-Leu-Ala-OH) 0.00112 ± 0.00011 M, concentration(unknown compound) 0.01 to 0.03 mg/ml, kcat/Km(Z-Phe-Leu-Ala-OH) 1.308e+06 M^-1 s^-1